The Low Affinity Fe2+ Transporter (FeT) Family (TC 9.A.9)
=========================================================

Transporter Classification Database family. Class 9: Incompletely Characterized Transport Systems; subclass 9.A: Recognized transporters of unknown biochemical mechanism.

The FeT family consists of a single iron-deprivation inducible protein, Fet4p of Saccharomyces cerevisiae as no homologues are currently present in the databases. S. cerevisiae reduces Fe3+ to Fe2+ by an Fe3+ reductase localized to the external surface of the plasma membrane. The Fet4p permease then takes up Fe2+ into the cytoplasm with low affinity (Km = 30 µM). It may also transport Co2+ and Cd2+. The protein has 552 amino acyl residues and six putative transmembrane α-helical spanners. It presumably uses the pmf across the cytoplasmic membrane, but the energy-coupling mechanism is not established. A proton symport mechanism may or may not drive uptake.

The generalized transport reaction catalyzed by the Fet4p permease of S. cerevisiae is:

Fe2+ (out) Æ Fe2+ (in).